STA 9090
Homo sapiens, Comparative Toxicogenomics Database, MeSH C533237

STA 9090 results in increased expression of protein:
- AGR2, ALDH1A1, BRAF, EEF2, EML5, ENO1, ESD, FARSB, G6PD, GCFC2, HLA-DRB3, HSPA9, MED11, NUCLEOLIN, PARP2, PKM, PSAT1, PSMA7, RDX, SELENBP1, SRCIN1, TAGLN2, UGDH, VIL1, XRCC5, ZNF630, ZYG11B (PMID 31370342)
- BCL2L11, CDKN1A, CDKN1B (PMID 24784839)

STA 9090 results in decreased expression of protein:
- AKR1B10, ARHGEF2, ATP5F1B, EEF1G, EGFR, EIF3I, ENY2, ERP29, FGF1, HSD17B10, ILF3, KCNV2, KDM3A, MRPL9, NQO1, SERPINH1, SHMT2, SUMO3, TBK1, TUFM, UFD1 (PMID 31370342)
- CCNB1, CDK1, CHEK1, ERBB3, MYC, RAF1, RELA, TSC1, TSC2 (PMID 24784839)

STA 9090 results in decreased phosphorylation of protein:
- AKT1, AKT1S1, EIF4EBP1, FGFR3, MAP2K1, MAPK1, MAPK3, MTOR, RB1, RPS6KB1, SRC (PMID 24784839)

STA 9090 results in increased cleavage of protein:
- CASP7 (PMID 24784839)

STA 9090 results in decreased expression of protein modified form:
- FGFR3 (PMID 24784839)

STA 9090 affects the expression of protein:
- HSPD1 (PMID 31370342)

Interactions in context:
- STA 9090 results in decreased expression of and results in decreased phosphorylation of AKT1 protein (PMID 24784839)
- [Propofol results in increased susceptibility to STA 9090] which results in decreased expression of CDK1 protein (PMID 24784839)
- [UGT1A10 protein affects the susceptibility to STA 9090] which affects the expression of CDK1 protein (PMID 24784839)
- [UGT1A9 protein affects the susceptibility to STA 9090] which affects the expression of CDK1 protein (PMID 24784839)
- [Propofol results in increased susceptibility to STA 9090] which results in decreased expression of EGFR protein (PMID 24784839)
- STA 9090 results in decreased expression of and results in decreased phosphorylation of EGFR protein (PMID 24784839)
- [UGT1A10 protein affects the susceptibility to STA 9090] which affects the expression of EGFR protein (PMID 24784839)
- [UGT1A9 protein affects the susceptibility to STA 9090] which affects the expression of EGFR protein (PMID 24784839)
- STA 9090 results in decreased expression of and results in decreased phosphorylation of ERBB2 protein (PMID 24784839)
- STA 9090 results in decreased expression of and results in decreased phosphorylation of MET protein (PMID 24784839)
- [Propofol results in increased susceptibility to STA 9090] which results in increased cleavage of PARP1 protein (PMID 24784839)
- [UGT1A10 protein affects the susceptibility to STA 9090] which affects the cleavage of PARP1 protein (PMID 24784839)
- [UGT1A9 protein affects the susceptibility to STA 9090] which affects the cleavage of PARP1 protein (PMID 24784839)
- STA 9090 results in decreased expression of and results in decreased phosphorylation of PDK1 protein (PMID 24784839)
- UGT1A10 protein affects the susceptibility to STA 9090 (PMID 24784839)
- UGT1A9 protein affects the susceptibility to STA 9090 (PMID 24784839)

Effects on cell and tissue processes:
- infigratinib promotes the reaction [STA 9090 results in decreased cellular metabolic process], in Urinary Bladder, Cell Line, Tumor (PMID 24784839)
- STA 9090 promotes the reaction [infigratinib results in decreased cellular metabolic process], in Urinary Bladder, Cell Line, Tumor (PMID 24784839)
- STA 9090 results in decreased cellular metabolic process, in Urinary Bladder, Cell Line, Tumor (PMID 24784839)
- STA 9090 results in increased cysteine-type endopeptidase activity, in Urinary Bladder, Cell Line, Tumor (PMID 24784839)
